Equation: 4-coumaroyl-CoA + 3 malonyl-CoA + 3 H(+) = trans-resveratrol + 4 CO2 + 4 CoA
Left side:
- 4-coumaroyl-CoA [4-coumaroyl-CoA(4−)]: CHEBI:57355; formula C30H38N7O18P3S, charge -4; SMILES CC(C)(COP(=O)([O-])OP(=O)([O-])OC[C@H]1O[C@@H](n2cnc3c(N)ncnc32)[C@H](O)[C@@H]1OP(=O)([O-])[O-])[C@@H](O)C(=O)NCCC(=O)NCCSC(=O)C=Cc1ccc(O)cc1
- 3 x malonyl-CoA [malonyl-CoA(5−)]: CHEBI:57384; formula C24H33N7O19P3S, charge -5; SMILES CC(C)(COP(=O)([O-])OP(=O)([O-])OC[C@H]1O[C@@H](n2cnc3c(N)ncnc32)[C@H](O)[C@@H]1OP(=O)([O-])[O-])[C@@H](O)C(=O)NCCC(=O)NCCSC(=O)CC(=O)[O-]
- 3 x H(+) [hydron]: CHEBI:15378; formula H, charge 1; SMILES [H+]
Right side:
- trans-resveratrol: CHEBI:45713; formula C14H12O3, charge 0; SMILES Oc1ccc(/C=C/c2cc(O)cc(O)c2)cc1
- 4 x CO2 [carbon dioxide]: CHEBI:16526; formula CO2, charge 0; SMILES O=C=O
- 4 x CoA [coenzyme A(4−)]: CHEBI:57287; formula C21H32N7O16P3S, charge -4; SMILES CC(C)(COP(=O)([O-])OP(=O)([O-])OC[C@H]1O[C@@H](n2cnc3c(N)ncnc32)[C@H](O)[C@@H]1OP(=O)([O-])[O-])[C@@H](O)C(=O)NCCC(=O)NCCS
Reaction SMILES (left to right): CC(C)(COP(=O)([O-])OP(=O)([O-])OC[C@H]1O[C@@H](N2C=NC3=C2N=CN=C3N)[C@H](O)[C@@H]1OP(=O)([O-])[O-])[C@@H](O)C(=O)NCCC(=O)NCCSC(=O)C=CC1=CC=C(O)C=C1.CC(C)(COP(=O)([O-])OP(=O)([O-])OC[C@H]1O[C@@H](N2C=NC3=C2N=CN=C3N)[C@H](O)[C@@H]1OP(=O)([O-])[O-])[C@@H](O)C(=O)NCCC(=O)NCCSC(=O)CC(=O)[O-].CC(C)(COP(=O)([O-])OP(=O)([O-])OC[C@H]1O[C@@H](N2C=NC3=C2N=CN=C3N)[C@H](O)[C@@H]1OP(=O)([O-])[O-])[C@@H](O)C(=O)NCCC(=O)NCCSC(=O)CC(=O)[O-].CC(C)(COP(=O)([O-])OP(=O)([O-])OC[C@H]1O[C@@H](N2C=NC3=C2N=CN=C3N)[C@H](O)[C@@H]1OP(=O)([O-])[O-])[C@@H](O)C(=O)NCCC(=O)NCCSC(=O)CC(=O)[O-].[H+].[H+].[H+]>>OC1=CC=C(/C=C/C2=CC(O)=CC(O)=C2)C=C1.O=C=O.O=C=O.O=C=O.O=C=O.CC(C)(COP(=O)([O-])OP(=O)([O-])OC[C@H]1O[C@@H](N2C=NC3=C2N=CN=C3N)[C@H](O)[C@@H]1OP(=O)([O-])[O-])[C@@H](O)C(=O)NCCC(=O)NCCS.CC(C)(COP(=O)([O-])OP(=O)([O-])OC[C@H]1O[C@@H](N2C=NC3=C2N=CN=C3N)[C@H](O)[C@@H]1OP(=O)([O-])[O-])[C@@H](O)C(=O)NCCC(=O)NCCS.CC(C)(COP(=O)([O-])OP(=O)([O-])OC[C@H]1O[C@@H](N2C=NC3=C2N=CN=C3N)[C@H](O)[C@@H]1OP(=O)([O-])[O-])[C@@H](O)C(=O)NCCC(=O)NCCS.CC(C)(COP(=O)([O-])OP(=O)([O-])OC[C@H]1O[C@@H](N2C=NC3=C2N=CN=C3N)[C@H](O)[C@@H]1OP(=O)([O-])[O-])[C@@H](O)C(=O)NCCC(=O)NCCS
Status: approved, chemically balanced.

Enzymes curated in Swiss-Prot (9 proteins, 2 organisms):
- Arachis hypogaea (Peanut): (P20077); (P20178); (P51069)
- Vitis vinifera (Grape): STS (A2ICC6); GSVIVT00005194001 (A5AEM3); GSVIVT00007357001 (A5C9M2); VINST1 (P28343); GSVIVT00004047001 (P51070); VIT_16s0100g01030 (P51071)

Literature: PMID:6427224

Enzyme classification: EC 2.3.1.95, trihydroxystilbene synthase
Gene Ontology function: GO:0050350 trihydroxystilbene synthase activity
Cross-references: MetaCyc RXN-87; KEGG R01614
Rhea entry RHEA:11936.
